Gadopentetic acid (INN)
KEGG drug D08006

[Properties]
Formula: C14H18N3O10. Gd. 2H
Exact mass: 548.0390
Mol weight: 547.57

[Efficacy]
Diagnostic aid (contrast medium, NMR-tonography)

[Classification]
Anatomical Therapeutic Chemical (ATC) classification > V VARIOUS > V08 CONTRAST MEDIA > V08C MAGNETIC RESONANCE IMAGING CONTRAST MEDIA > V08CA Paramagnetic contrast media > V08CA01 Gadopentetic acid

[Comment]
ATC code: V08CA01
Chemical structure group: DG01182

[Cross-references]
CAS: 80529-93-7
PubChem: 96024699
LigandBox: D08006
